Regulon: MsmR regulon
Organism: Bifidobacterium dentium Bd1
Source: RegPrecise 3
Regulator type: Transcription factor
Size: 3 genes in 2 operons
Method: comparative genomics reconstruction; positions are relative to the first gene's start codon
Biological process: Carbohydrate metabolism
Regulator family: LacI
Regulator locus tag: BDP_2166
Regulog: MsmR - Bifidobacteriaceae

Regulated operons:
Operon msmF-PF11175
  Site: TAATCGAAACGTTTCAACAA at -242 (score 6.5)
  msmF (BDP_2164): Multiple sugar ABC transporter, permease protein 2
  PF11175 (BDP_2163): Protein of unknown function (DUF2961)
Operon msmR
  Sites: TTATTGAAACGTTTCGACGA at -71 (score 6.3); TCGACGAAACGATTCGATTA at -58 (score 5.7)
  msmR (BDP_2166): Multiple sugar utilization transcriptional regulator MsmR, LacI family
